Reaction: diphthine-[translation elongation factor 2] + ATP + NH4(+) = diphthamide-[translation elongation factor 2] + diphosphate + AMP
Not balanced or not checked.
Compounds:
- diphthine-[translation elongation factor 2] (MNXM1089949; rheaG:10172)
- ATP (MNXM3; chebi:30616), C10H12N5O13P3, charge -4, SMILES NC1=NC=NC2=C1N=CN2[C@@H]1O[C@H](COP(=O)([O-])OP(=O)([O-])OP(=O)([O-])[O-])[C@@H](O)[C@H]1O
- NH4(+) (MNXM729302; chebi:28938), H4N, charge 1, SMILES [H][N+]([H])([H])[H]
- diphthamide-[translation elongation factor 2] (MNXM1089951; rheaG:10174)
- diphosphate (MNXM11; chebi:33019), HO7P2, charge -3, SMILES [H]OP(=O)([O-])OP(=O)([O-])[O-]
- AMP (MNXM728294; chebi:456215), C10H12N5O7P, charge -2, SMILES NC1=NC=NC2=C1N=CN2[C@@H]1O[C@H](COP(=O)([O-])[O-])[C@@H](O)[C@H]1O

The same reaction in each source database:
- Rhea: diphthine-[translation elongation factor 2] + NH4(+) + ATP = diphthamide-[translation elongation factor 2] + AMP + diphosphate + H(+)

Names: diphthine--ammonia ligase
EC numbers: 6.3.1.14 (diphthine--ammonia ligase)
Source identifiers: Rhea 19753
MetaNetX MNXR166044
